Reactions with no subsystem in Pseudomonas aeruginosa UCBPP-PA14 (part 4 of 5)
Subsystem of Pseudomonas aeruginosa PA14 (BioModels MODEL2205090001), a genome-scale metabolic model of Pseudomonas aeruginosa UCBPP-PA14. It holds 573 reactions and 392 genes.

345. Lysophospholipase L1 (2-acylglycerophosphotidate, n-C12:0) (periplasm) (LPLIPAL1A120pp), EC 3.1.1.5, 3.1.2.-
   1-dodecanoyl-sn-glycerol 3-phosphate + H2O → Dodecanoate (n-C12:0) + Glycerol 3-phosphate + H+  (periplasm)
   Genes: PA14_27160

346. Lysophospholipase L1 (2-acylglycerophosphotidate, n-C14:0) (periplasm) (LPLIPAL1A140pp), EC 3.1.1.5, 3.1.2.-
   1-tetradecanoyl-sn-glycerol 3-phosphate + H2O → Glycerol 3-phosphate + H+ + Tetradecanoate (n-C14:0)  (periplasm)
   Genes: PA14_27160

347. Lysophospholipase L1 (2-acylglycerophosphotidate, n-C14:1) (periplasm) (LPLIPAL1A141pp), EC 3.1.1.5, 3.1.2.-
   1-tetradec-7-enoyl-sn-glycerol 3-phosphate + H2O → Glycerol 3-phosphate + H+ + Tetradecenoate (n-C14:1)  (periplasm)
   Genes: PA14_27160

348. Lysophospholipase L1 (2-acylglycerophosphotidate, n-C16:0) (periplasm) (LPLIPAL1A160pp), EC 3.1.1.5, 3.1.2.-
   1-hexadecanoyl-sn-glycerol 3-phosphate + H2O → Glycerol 3-phosphate + H+ + Hexadecanoate (n-C16:0)  (periplasm)
   Genes: PA14_27160

349. Lysophospholipase L1 (2-acylglycerophosphotidate, n-C16:1) (periplasm) (LPLIPAL1A161pp), EC 3.1.1.5, 3.1.2.-
   1-hexadec-9-enoyl-sn-glycerol 3-phosphate + H2O → Glycerol 3-phosphate + H+ + Hexadecenoate (n-C16:1)  (periplasm)
   Genes: PA14_27160

350. Lysophospholipase L1 (2-acylglycerophosphotidate, n-C18:0) (periplasm) (LPLIPAL1A180pp), EC 3.1.1.5, 3.1.2.-
   1-octadecanoyl-sn-glycerol 3-phosphate + H2O → Glycerol 3-phosphate + H+ + Octadecanoate (n-C18:0)  (periplasm)
   Genes: PA14_27160

351. Lysophospholipase L1 (2-acylglycerophosphotidate, n-C18:1) (periplasm) (LPLIPAL1A181pp), EC 3.1.1.5, 3.1.2.-
   1-octadec-11-enoyl-sn-glycerol 3-phosphate + H2O → Glycerol 3-phosphate + H+ + Octadecenoate (n-C18:1)  (periplasm)
   Genes: PA14_27160

352. Lysophospholipase L1 (2-acylglycerophosphoglycerol, n-C12:0) (periplasm) (LPLIPAL1G120pp), EC 3.1.1.5, 3.1.2.-
   1-Acyl-sn-glycero-3-phosphoglycerol (n-C12:0) + H2O → Dodecanoate (n-C12:0) + Glycerophosphoglycerol + H+  (periplasm)
   Genes: PA14_27160

353. Glycerophosphodiester phosphodiesterase (Glycerophosphoglycerol) (GPDDA4pp), EC 3.1.4.46
   Glycerophosphoglycerol + H2O → Glycerol + Glycerol 3-phosphate + H+  (periplasm)
   Genes: PA14_04550

354. Cardiolipin synthase (periplasmic, n-C12:0) (CLPNS120pp), EC 2.7.8.-
   2 Phosphatidylglycerol (didodecanoyl, n-C12:0) ⇌ Cardiolipin (tetradodecanoyl, n-C12:0) + Glycerol  (periplasm)
   Genes: PA14_71220 or PA14_36690 or PA14_70110

355. Cardiolipin hydrolase (periplasm, n-C12:0) (CLPNH120pp)
   Cardiolipin (tetradodecanoyl, n-C12:0) + H2O → H+ + 1,2-didodecanoyl-sn-glycerol 3-phosphate + Phosphatidylglycerol (didodecanoyl, n-C12:0)  (periplasm)

356. Cardiolipin synthase (periplasmic, n-C14:0) (CLPNS140pp), EC 2.7.8.-
   2 Phosphatidylglycerol (ditetradecanoyl, n-C14:0) ⇌ Cardiolipin (tetratetradecanoyl, n-C14:0) + Glycerol  (periplasm)
   Genes: PA14_71220 or PA14_36690 or PA14_70110

357. Cardiolipin hydrolase (periplasm, n-C14:0) (CLPNH140pp)
   Cardiolipin (tetratetradecanoyl, n-C14:0) + H2O → H+ + 1,2-ditetradecanoyl-sn-glycerol 3-phosphate + Phosphatidylglycerol (ditetradecanoyl, n-C14:0)  (periplasm)

358. Cardiolipin synthase (periplasmic, n-C14:1) (CLPNS141pp), EC 2.7.8.-
   2 Phosphatidylglycerol (ditetradec-7-enoyl, n-C14:1) ⇌ Cardiolipin (tetratetradec-7-enoyl, n-C14:1) + Glycerol  (periplasm)
   Genes: PA14_71220 or PA14_36690 or PA14_70110

359. Cardiolipin hydrolase (periplasm, n-C14:1) (CLPNH141pp)
   Cardiolipin (tetratetradec-7-enoyl, n-C14:1) + H2O → H+ + 1,2-ditetradec-7-enoyl-sn-glycerol 3-phosphate + Phosphatidylglycerol (ditetradec-7-enoyl, n-C14:1)  (periplasm)

360. Cardiolipin synthase (periplasmic, n-C16:0) (CLPNS160pp), EC 2.7.8.-
   2 Phosphatidylglycerol (dihexadecanoyl, n-C16:0) ⇌ Cardiolipin (tetrahexadecanoyl, n-C16:0) + Glycerol  (periplasm)
   Genes: PA14_71220 or PA14_36690 or PA14_70110

361. Cardiolipin hydrolase (periplasm, n-C16:0) (CLPNH160pp)
   Cardiolipin (tetrahexadecanoyl, n-C16:0) + H2O → H+ + 1,2-dihexadecanoyl-sn-glycerol 3-phosphate + Phosphatidylglycerol (dihexadecanoyl, n-C16:0)  (periplasm)

362. Phospholipase A2 (phosphatidylglycerol, n-C16:0) (periplasm) (PLIPA2G160pp)
   H2O + Phosphatidylglycerol (dihexadecanoyl, n-C16:0) → 1-Acyl-sn-glycero-3-phosphoglycerol (n-C16:0) + H+ + Hexadecanoate (n-C16:0)  (periplasm)

363. Lysophospholipase L1 (2-acylglycerophosphoglycerol, n-C16:0) (periplasm) (LPLIPAL1G160pp), EC 3.1.1.5, 3.1.2.-
   1-Acyl-sn-glycero-3-phosphoglycerol (n-C16:0) + H2O → Glycerophosphoglycerol + H+ + Hexadecanoate (n-C16:0)  (periplasm)
   Genes: PA14_27160

364. Cardiolipin synthase (periplasmic, n-C16:1) (CLPNS161pp), EC 2.7.8.-
   2 Phosphatidylglycerol (dihexadec-9-enoyl, n-C16:1) ⇌ Cardiolipin (tetrahexadec-9-enoyl, n-C16:1) + Glycerol  (periplasm)
   Genes: PA14_71220 or PA14_36690 or PA14_70110

365. Cardiolipin hydrolase (periplasm, n-C16:1) (CLPNH161pp)
   Cardiolipin (tetrahexadec-9-enoyl, n-C16:1) + H2O → H+ + 1,2-dihexadec-9-enoyl-sn-glycerol 3-phosphate + Phosphatidylglycerol (dihexadec-9-enoyl, n-C16:1)  (periplasm)

366. Cardiolipin synthase (periplasmic, n-C18:0) (CLPNS180pp), EC 2.7.8.-
   2 Phosphatidylglycerol (dioctadecanoyl, n-C18:0) ⇌ Cardiolipin (tetraoctadecanoyl, n-C18:0) + Glycerol  (periplasm)
   Genes: PA14_71220 or PA14_36690 or PA14_70110

367. Cardiolipin hydrolase (periplasm, n-C18:0) (CLPNH180pp)
   Cardiolipin (tetraoctadecanoyl, n-C18:0) + H2O → H+ + 1,2-dioctadecanoyl-sn-glycerol 3-phosphate + Phosphatidylglycerol (dioctadecanoyl, n-C18:0)  (periplasm)

368. Cardiolipin synthase (periplasmic, n-C18:1) (CLPNS181pp), EC 2.7.8.-
   2 Phosphatidylglycerol (dioctadec-11-enoyl, n-C18:1) ⇌ Cardiolipin (tetraoctadec-11-enoyl, n-C18:1) + Glycerol  (periplasm)
   Genes: PA14_71220 or PA14_36690 or PA14_70110

369. Cardiolipin hydrolase (periplasm, n-C18:1) (CLPNH181pp)
   Cardiolipin (tetraoctadec-11-enoyl, n-C18:1) + H2O → H+ + 1,2-dioctadec-11-enoyl-sn-glycerol 3-phosphate + Phosphatidylglycerol (dioctadec-11-enoyl, n-C18:1)  (periplasm)

370. Lysophospholipase L2 (2-acylglycerophosphoethanolamine, n-C16:0) (LPLIPAL2E160), EC 3.1.1.5
   2-Acyl-sn-glycero-3-phosphoethanolamine (n-C16:0) + H2O → Sn-Glycero-3-phosphoethanolamine + H+ + Hexadecanoate (n-C16:0)  (cytosol)
   Genes: PA14_21320

371. Lysophospholipase L2 (2-acylglycerophosphoethanolamine, n-C18:0) (LPLIPAL2E180), EC 3.1.1.5
   2-Acyl-sn-glycero-3-phosphoethanolamine (n-C18:0) + H2O → Sn-Glycero-3-phosphoethanolamine + H+ + Octadecanoate (n-C18:0)  (cytosol)
   Genes: PA14_21320

372. Murein crosslinking transpeptidase 1A:(A2pm->D-ala) (periplasm) (MCTP1App), EC 2.4.1.-, 2.4.1.129
   Two linked disacharide pentapeptide murein units (uncrosslinked, middle of chain) → D-Alanine + Two disacharide linked murein units, pentapeptide crosslinked tetrapeptide (A2pm->D-ala) (middle of chain)  (periplasm)
   Genes: PA14_12060 or PA14_57425 or PA14_62200 or PA14_66670

373. Murein D,D-carboxypeptidase (murein5px4p) (periplasm) (MDDCP1pp), EC 3.4.16.4, 3.4.21.-
   H2O + Two disacharide linked murein units, pentapeptide crosslinked tetrapeptide (A2pm->D-ala) (middle of chain) → D-Alanine + Two disacharide linked murein units, tetrapeptide corsslinked tetrapeptide (A2pm->D-ala) (middle of chain)  (periplasm)
   Genes: PA14_12100 or PA14_24690

374. Murein D,D-endopeptidase (murein4px4p) (periplasm) (MDDEP1pp), EC 3.4.16.4, 3.4.21.-
   H2O + Two disacharide linked murein units, tetrapeptide corsslinked tetrapeptide (A2pm->D-ala) (middle of chain) → Two linked disacharide tetrapeptide murein units (uncrosslinked, middle of chain)  (periplasm)
   Genes: PA14_24690 or PA14_53020

375. Murein lytic transglycosylase (murein4p4p) (periplasm) (MLTGY1pp), EC 3.2.1.-
   Two linked disacharide tetrapeptide murein units (uncrosslinked, middle of chain) → 2 N-Acetyl-D-glucosamine(anhydrous)N-Acetylmuramyl-tetrapeptide  (periplasm)
   Genes: PA14_12080 or PA14_15720 or PA14_25000 or PA14_41090 or PA14_48520 or PA14_57730

376. N-Acetyl-D-glucosamine(anhydrous)N-Acetylmuramyl-tetrapeptide amidase (periplasm) (AGM4PApp), EC 3.5.1.28
   N-Acetyl-D-glucosamine(anhydrous)N-Acetylmuramyl-tetrapeptide + H2O → L-alanine-D-glutamate-meso-2,6-diaminoheptanedioate-D-alanine + N-Acetyl-D-glucosamine(anhydrous)N-Acetylmuramic acid  (periplasm)
   Genes: PA14_65370

377. Murein D,D-endopeptidase (murein5px4p) (periplasm) (MDDEP3pp), EC 3.4.16.4, 3.4.21.-
   H2O + Two disacharide linked murein units, pentapeptide crosslinked tetrapeptide (A2pm->D-ala) (middle of chain) → Two linked disacharide pentapeptide and tetrapeptide murein units (uncrosslinked, middle of chain)  (periplasm)
   Genes: PA14_24690 or PA14_53020

378. Murein D,D-carboxypeptidase (murein5p4p) (periplasm) (MDDCP4pp), EC 3.4.16.4, 3.4.21.-
   H2O + Two linked disacharide pentapeptide and tetrapeptide murein units (uncrosslinked, middle of chain) → D-Alanine + Two linked disacharide tetrapeptide murein units (uncrosslinked, middle of chain)  (periplasm)
   Genes: PA14_12100 or PA14_24690

379. Murein L,D-carboxypeptidase (murein5px4p) (periplasm) (MLDCP1App), EC 3.4.17.13
   H2O + Two disacharide linked murein units, pentapeptide crosslinked tetrapeptide (A2pm->D-ala) (middle of chain) → D-Alanyl-D-alanine + Two disacharide linked murein units, tripeptide crosslinked tetrapeptide (A2pm->D-ala) (middle of chain)  (periplasm)

380. Murein D,D-endopeptidase (murein3px4p) (periplasm) (MDDEP2pp), EC 3.4.16.4, 3.4.21.-
   H2O + Two disacharide linked murein units, tripeptide crosslinked tetrapeptide (A2pm->D-ala) (middle of chain) → Two linked disacharide tetrapeptide and tripeptide murein units (uncrosslinked, middle of chain)  (periplasm)
   Genes: PA14_24690 or PA14_53020

381. Murein lytic transglycosylase (murein4p3p) (periplasm) (MLTGY2pp), EC 3.2.1.-
   Two linked disacharide tetrapeptide and tripeptide murein units (uncrosslinked, middle of chain) → N-Acetyl-D-glucosamine(anhydrous)N-Acetylmuramyl-tripeptide + N-Acetyl-D-glucosamine(anhydrous)N-Acetylmuramyl-tetrapeptide  (periplasm)
   Genes: PA14_12080 or PA14_15720 or PA14_25000 or PA14_41090 or PA14_48520 or PA14_57730

382. N-Acetyl-D-glucosamine(anhydrous)N-Acetylmuramyl-tripeptide amidase (periplasm) (AGM3PApp), EC 3.5.1.28
   N-Acetyl-D-glucosamine(anhydrous)N-Acetylmuramyl-tripeptide + H2O → L-alanine-D-glutamate-meso-2,6-diaminoheptanedioate + N-Acetyl-D-glucosamine(anhydrous)N-Acetylmuramic acid  (periplasm)
   Genes: PA14_65370

383. Murein crosslinking transpeptidase 1B:(A2pm->A2pm) (periplasm) (MCTP1Bpp), EC 2.4.1.-, 2.4.1.129
   Two linked disacharide pentapeptide murein units (uncrosslinked, middle of chain) → D-Alanyl-D-alanine + Two disacharide linked murein units, pentapeptide corsslinked tripeptide (A2pm->A2pm) (middle of chain)  (periplasm)
   Genes: PA14_62200 or PA14_66670

384. Murein L,D-carboxypeptidase (murein5px3p) (periplasm) (MLDCP3App), EC 3.4.17.13
   H2O + Two disacharide linked murein units, pentapeptide corsslinked tripeptide (A2pm->A2pm) (middle of chain) → D-Alanyl-D-alanine + Two disacharide linked murein units, tripeptide crosslinked tripeptide (A2pm->A2pm) (middle of chain)  (periplasm)

385. Murein crosslinking transpeptidase 1A:(A2pm->D-ala) (periplasm) (MCTP2App), EC 2.4.1.-, 2.4.1.129
   Three linked disacharide pentapeptide murein units (uncrosslinked, middle of chain) → 2 D-Alanine + Three disacharide linked murein units (pentapeptide crosslinked tetrapeptide (A2pm->D-ala) tetrapeptide corsslinked tetrapeptide (A2pm->D-ala)) (middle of chain)  (periplasm)
   Genes: PA14_57425 or PA14_66670 or PA14_62200

386. Murein D,D-carboxypeptidase (murein5px4px4p) (periplasm) (MDDCP2pp), EC 3.4.16.4, 3.4.21.-
   H2O + Three disacharide linked murein units (pentapeptide crosslinked tetrapeptide (A2pm->D-ala) tetrapeptide corsslinked tetrapeptide (A2pm->D-ala)) (middle of chain) → D-Alanine + Three disacharide linked murein units (tetrapeptide crosslinked tetrapeptide (A2pm->D-ala) & tetrapeptide corsslinked tetrapeptide (A2pm->D-ala)) (middle of chain)  (periplasm)
   Genes: PA14_12100 or PA14_24690

387. Murein D,D-endopeptidase (murein4px4px4p) (periplasm) (MDDEP4pp), EC 3.4.16.4, 3.4.21.-
   H2O + Three disacharide linked murein units (tetrapeptide crosslinked tetrapeptide (A2pm->D-ala) & tetrapeptide corsslinked tetrapeptide (A2pm->D-ala)) (middle of chain) → Three disacharide linked murein units (tetrapeptide crosslinked tetrapeptide (A2pm->D-ala), one uncrosslinked tetrapaptide) (middle of chain)  (periplasm)
   Genes: PA14_24690 or PA14_53020

388. Murein lytic transglycosylase (murein4px4p4p) (periplasm) (MLTGY4pp), EC 3.2.1.-
   Three disacharide linked murein units (tetrapeptide crosslinked tetrapeptide (A2pm->D-ala), one uncrosslinked tetrapaptide) (middle of chain) → N-Acetyl-D-glucosamine(anhydrous)N-Acetylmuramyl-tetrapeptide + Two disacharide linked murein units, tetrapeptide corsslinked tetrapeptide (A2pm->D-ala) (middle of chain)  (periplasm)
   Genes: PA14_12080 or PA14_15720 or PA14_25000 or PA14_41090 or PA14_48520 or PA14_57730

389. Murein D,D-carboxypeptidase (murein5p5p) (periplasm) (MDDCP3pp), EC 3.4.16.4, 3.4.21.-
   H2O + Two linked disacharide pentapeptide murein units (uncrosslinked, middle of chain) → D-Alanine + Two linked disacharide pentapeptide and tetrapeptide murein units (uncrosslinked, middle of chain)  (periplasm)
   Genes: PA14_12100 or PA14_24690

390. Murein D,D-carboxypeptidase (murein5p3p) (periplasm) (MDDCP5pp), EC 3.4.16.4, 3.4.21.-
   H2O + Two linked disacharide pentapeptide and tripeptide murein units (uncrosslinked, middle of chain) → D-Alanine + Two linked disacharide tetrapeptide and tripeptide murein units (uncrosslinked, middle of chain)  (periplasm)
   Genes: PA14_12100 or PA14_24690

391. Malate dehydrogenase (ubiquinone 8 as acceptor) (MDH2), EC 1.1.5.4
   L-Malate + Ubiquinone-8 → Oxaloacetate + Ubiquinol-8  (cytosol)
   Genes: PA14_19470 or PA14_61400

392. 2C-methyl-D-erythritol 2,4 cyclodiphosphate dehydratase (MECDPDH2), EC 1.17.7.1, 1.17.7.3
   2-C-methyl-D-erythritol 2,4-cyclodiphosphate + Nicotinamide adenine dinucleotide - reduced → 1-hydroxy-2-methyl-2-(E)-butenyl 4-diphosphate + H2O + Nicotinamide adenine dinucleotide  (cytosol)
   Genes: PA14_14880

393. 1-hydroxy-2-methyl-2-(E)-butenyl 4-diphosphate reductase (dmpp) (DMPPS), EC 1.17.1.2
   H+ + 1-hydroxy-2-methyl-2-(E)-butenyl 4-diphosphate + Nicotinamide adenine dinucleotide - reduced → Dimethylallyl diphosphate + H2O + Nicotinamide adenine dinucleotide  (cytosol)
   Genes: PA14_60330

394. 1-hydroxy-2-methyl-2-(E)-butenyl 4-diphosphate reductase (ipdp) (IPDPS), EC 1.17.1.2
   H+ + 1-hydroxy-2-methyl-2-(E)-butenyl 4-diphosphate + Nicotinamide adenine dinucleotide - reduced → H2O + Isopentenyl diphosphate + Nicotinamide adenine dinucleotide  (cytosol)
   Genes: PA14_60330

395. Undecaprenyl diphosphate synthase (UDCPDPS), EC 2.5.1.-, 2.5.1.31
   Farnesyl diphosphate + 8 Isopentenyl diphosphate → 8 Diphosphate + Undecaprenyl diphosphate  (cytosol)
   Genes: PA14_17110

396. Undecaprenyl-diphosphatase (UDCPDP), EC 3.6.1.27
   H2O + Undecaprenyl diphosphate → H+ + Phosphate + Undecaprenyl phosphate  (cytosol)
   Genes: PA14_39190

397. Murein lytic transglycosylase (murein3p3p) (periplasm) (MLTGY3pp), EC 3.2.1.-
   Two linked disacharide tripeptide murein units (uncrosslinked, middle of chain) → 2 N-Acetyl-D-glucosamine(anhydrous)N-Acetylmuramyl-tripeptide  (periplasm)
   Genes: PA14_12080 or PA14_15720 or PA14_25000 or PA14_41090 or PA14_48520 or PA14_57730

398. Muconate cycloisomerase (MUCCYCI), EC 5.5.1.1
   H+ + Cis,cis-Muconate ⇌ Mucolactone  (cytosol)
   Genes: PA14_32220

399. Mucolactone isomerase (MUCLI), EC 5.3.3.4
   Mucolactone ⇌ 5-Oxo-4,5-dihydrofuran-2-acetate  (cytosol)
   Genes: PA14_32230

400. 3 carboxy cis cis muconate cycloisomerase (MUCCY_kt), EC 5.5.1.2
   H+ + Cis,cis-Butadiene-1,2,4-tricarboxylate → 4-Carboxymuconolactone  (cytosol)
   Genes: PA14_02830

401. 4-CARBOXYMUCONOLACTONE-DECARBOXYLASE-RXN (4CMLCL_kt), EC 4.1.1.44
   H+ + 4-Carboxymuconolactone → CO2 + 5-Oxo-4,5-dihydrofuran-2-acetate  (cytosol)
   Genes: PA14_02850 or PA14_58220

402. N-acetylornithine deacetylase (NACODA), EC 3.5.1.16
   N-Acetyl-L-glutamate 5-semialdehyde + H2O → Acetate + L-Glutamate 5-semialdehyde  (cytosol)
   Genes: PA14_68770 or PA14_71180

403. NADH dehydrogenase (ubiquinone-8 ) (NADH5), EC 1.6.5.2, 1.6.99.3
   H+ + Nicotinamide adenine dinucleotide - reduced + Ubiquinone-8 → Nicotinamide adenine dinucleotide + Ubiquinol-8  (cytosol)
   Genes: PA14_58870 or PA14_65760

404. NADPH Quinone Reductase (Ubiquinone-8) (NADPHQR2), EC 1.6.5.2, 1.6.5.5
   H+ + Nicotinamide adenine dinucleotide phosphate - reduced + Ubiquinone-8 → Nicotinamide adenine dinucleotide phosphate + Ubiquinol-8  (cytosol)
   Genes: PA14_29460 or PA14_00250 or PA14_65760

405. 2-oxoisovalerate dehydrogenase (acylating; 3-methyl-2-oxopentanoate) (OIVD3), EC 1.2.1.25, 1.2.1.-, 1.2.4.4, 1.8.1.4, 2.3.1.168
   (S)-3-Methyl-2-oxopentanoate + Coenzyme A + Nicotinamide adenine dinucleotide → CO2 + Nicotinamide adenine dinucleotide - reduced + 2-Methylbutanoyl-CoA  (cytosol)
   Genes: PA14_35530 and PA14_35520 and PA14_35500 and PA14_35490

406. 2-oxoisovalerate dehydrogenase (acylating; 3-methyl-2-oxopentanoate) (ACOADH1), EC 1.3.99.3, 1.3.8.7
   2-Methylbutanoyl-CoA + Flavin adenine dinucleotide oxidized → Trans-2-Methylbut-2-enoyl-CoA + Flavin adenine dinucleotide reduced  (cytosol)
   Genes: PA14_52900

407. 2-Octaprenylphenol hydroxylase (OPHHX)
   2-Octaprenylphenol + 0.5 O2 → 2-Octaprenyl-6-hydroxyphenol  (cytosol)
   Genes: PA14_66920

408. 5 carboxy 2 oxohept 3 enedioate decarboxylation (OPTCCL), EC 4.1.1.68, 5.3.3.-
   H+ + 5-Carboxy-2-oxohept-3-enedioate → CO2 + 2-Hydroxyhepta-2-4-dienedioate  (cytosol)
   Genes: PA14_10650

409. 2hh24dd hydratase (2HH24DDH1), EC 4.2.1.-
   H2O + 2-Hydroxyhepta-2-4-dienedioate → 2,4-Dihydroxyhept-2-enedioate  (cytosol)
   Genes: PA14_10590

410. 2-hydroxyhepta-2,4-diene-1,7-dioate isomerase (HHDDI), EC 4.1.1.68, 5.3.3.-
   2-Hydroxyhepta-2-4-dienedioate ⇌ 2-Oxohept-3-ene-1,7-dioate  (cytosol)
   Genes: PA14_10640

411. Pyridoxine 5'-phosphate synthase (PDX5PS), EC 1.1.1.262, 2.6.99.2
   1-deoxy-D-xylulose 5-phosphate + Nicotinamide adenine dinucleotide + O-Phospho-4-hydroxy-L-threonine → CO2 + H+ + 2 H2O + Nicotinamide adenine dinucleotide - reduced + Pyridoxine 5'-phosphate + Phosphate  (cytosol)
   Genes: PA14_07740 and PA14_54290

412. Phosphatidylglycerol phosphate phosphatase (periplasm, n-C14:0) (PGPP120pp), EC 3.1.3.27
   H2O + Phosphatidylglycerophosphate (didodecanoyl, n-C12:0) → Phosphatidylglycerol (didodecanoyl, n-C12:0) + Phosphate  (periplasm)
   Genes: PA14_11470

413. Phosphatidylglycerol phosphate phosphatase (periplasm, n-C14:0) (PGPP140pp), EC 3.1.3.27
   H2O + Phosphatidylglycerophosphate (ditetradecanoyl, n-C14:0) → Phosphatidylglycerol (ditetradecanoyl, n-C14:0) + Phosphate  (periplasm)
   Genes: PA14_11470

414. Phosphatidylglycerol phosphate phosphatase (periplasm, n-C14:1) (PGPP141pp), EC 3.1.3.27
   H2O + Phosphatidylglycerophosphate (ditetradec-7-enoyl, n-C14:1) → Phosphatidylglycerol (ditetradec-7-enoyl, n-C14:1) + Phosphate  (periplasm)
   Genes: PA14_11470

415. Phosphatidylglycerol phosphate phosphatase (periplasm, n-C16:0) (PGPP160pp), EC 3.1.3.27
   H2O + Phosphatidylglycerophosphate (dihexadecanoyl, n-C16:0) → Phosphatidylglycerol (dihexadecanoyl, n-C16:0) + Phosphate  (periplasm)
   Genes: PA14_11470

416. Phosphatidylglycerol phosphate phosphatase (periplasm, n-C16:1) (PGPP161pp), EC 3.1.3.27
   H2O + Phosphatidylglycerophosphate (dihexadec-9-enoyl, n-C16:1) → Phosphatidylglycerol (dihexadec-9-enoyl, n-C16:1) + Phosphate  (periplasm)
   Genes: PA14_11470

417. Phosphatidylglycerol phosphate phosphatase (periplasm, n-C18:0) (PGPP180pp), EC 3.1.3.27
   H2O + Phosphatidylglycerophosphate (dioctadecanoyl, n-C18:0) → Phosphatidylglycerol (dioctadecanoyl, n-C18:0) + Phosphate  (periplasm)
   Genes: PA14_11470

418. Phosphatidylglycerol phosphate phosphatase (periplasm, n-C18:1) (PGPP181pp), EC 3.1.3.27
   H2O + Phosphatidylglycerophosphate (dioctadec-11-enoyl, n-C18:1) → Phosphatidylglycerol (dioctadec-11-enoyl, n-C18:1) + Phosphate  (periplasm)
   Genes: PA14_11470

419. Phospholipase A2 (phosphatidylethanolamine, n-C16:0) (periplasm) (PLIPA2E160pp)
   H2O + Phosphatidylethanolamine (dihexadecanoyl, n-C16:0) → 1-Acyl-sn-glycero-3-phosphoethanolamine (n-C16:0) + H+ + Hexadecanoate (n-C16:0)  (periplasm)

420. Lysophospholipase L1 (2-acylglycerophosphoethanolamine, n-C16:0) (periplasm) (LPLIPAL1E160pp), EC 3.1.1.5, 3.1.2.-
   1-Acyl-sn-glycero-3-phosphoethanolamine (n-C16:0) + H2O → Sn-Glycero-3-phosphoethanolamine + H+ + Hexadecanoate (n-C16:0)  (periplasm)
   Genes: PA14_27160

421. Phospholipase A2 (phosphatidylethanolamine, n-C18:0) (periplasm) (PLIPA2E180pp)
   H2O + Phosphatidylethanolamine (dioctadecanoyl, n-C18:0) → 1-Acyl-sn-glycero-3-phosphoethanolamine (n-C18:0) + H+ + Octadecanoate (n-C18:0)  (periplasm)

422. Lysophospholipase L1 (2-acylglycerophosphoethanolamine, n-C18:0) (periplasm) (LPLIPAL1E180pp), EC 3.1.1.5, 3.1.2.-
   1-Acyl-sn-glycero-3-phosphoethanolamine (n-C18:0) + H2O → Sn-Glycero-3-phosphoethanolamine + H+ + Octadecanoate (n-C18:0)  (periplasm)
   Genes: PA14_27160

423. Peroxyaminoacrylate reductase (POAACR)
   Nicotinamide adenine dinucleotide - reduced + Peroxyaminoacrylate → 3-Aminoacrylate + H2O + Nicotinamide adenine dinucleotide  (cytosol)
   Genes: PA14_70480

424. Inorganic diphosphatase (PPA), EC 3.6.1.1
   H2O + Diphosphate → H+ + 2 Phosphate  (cytosol)
   Genes: PA14_11690

425. PPAKrirr, EC 2.7.2.15, 2.7.2.1
   ATP + Propionate (n-C3:0) → ADP + Propanoyl phosphate  (cytosol)
   Genes: PA14_53470

426. PPK2r, EC 2.7.4.1
   ATP + Diphosphate → ADP + Inorganic triphosphate  (cytosol)
   Genes: PA14_19410 or PA14_69230

427. Cobinamide adenyltransferase (CBIAT), EC 2.5.1.17
   Cobinamide + ATP + H+ ⇌ Adenosyl cobinamide + Inorganic triphosphate  (cytosol)
   Genes: PA14_47790

428. COBK1, EC 2.7.7.62, 2.7.1.156
   Adenosyl cobinamide + ATP + H+ → Adenosyl-cobinamide phosphate + ADP  (cytosol)
   Genes: PA14_47680

429. ACBIPGT_2, EC 2.7.1.156, 2.7.7.62
   Adenosyl-cobinamide phosphate + GTP → Adenosine-GDP-cobinamide + H+ + Diphosphate  (cytosol)
   Genes: PA14_47680

430. COBK2, EC 2.7.7.62, 2.7.1.156
   Adenosyl cobinamide + GTP + H+ → Adenosyl-cobinamide phosphate + GDP  (cytosol)
   Genes: PA14_47680

431. PPKr, EC 2.7.4.1
   ATP + Phosphate → ADP + Diphosphate  (cytosol)
   Genes: PA14_69230

432. Protoporphyrinogen oxidase (aerobic) (PPPGO), EC 1.3.3.4
   1.5 O2 + Protoporphyrinogen IX → 3 H2O + Protoporphyrin  (cytosol)
   Genes: PA14_69420

433. Phosphonate hydrogenase (periplasm) (PPTHpp), EC 3.1.3.1
   H2O + Phosphonate → H2 + Phosphate  (periplasm)
   Genes: PA14_21410

434. Pyridoxal oxidase (PYDXO), EC 1.4.3.5
   2 Hydrogen peroxide + Pyridoxamine → 2 H2O + Ammonium + 0.5 O2 + Pyridoxal  (cytosol)
   Genes: PA14_50800

435. Ribokinase (RBK), EC 2.7.1.15
   ATP + D-Ribose → ADP + H+ + Alpha-D-Ribose 5-phosphate  (cytosol)
   Genes: PA14_39280

436. Ring 1,2-epoxyphenylacetyl-CoA isomerase (oxepin-CoA forming) (REPHACCOAI), EC 5.3.3.18
   Ring 1,2-epoxyphenylacetyl-CoA ⇌ 2-oxepin-2(3H)-ylideneacetyl-CoA  (cytosol)
   Genes: PA14_65840

437. S-sulfo-L-cysteine sulfite lyase (SCYSSL)
   2 Reduced glutathione + S-Sulfo-L-cysteine → L-Cysteine + Oxidized glutathione + H+ + Sulfite  (cytosol)

438. Phosphopantothenate-cysteine ligase (PPNCL), EC 6.3.2.5, 4.1.1.36
   D-4'-Phosphopantothenate + CTP + L-Cysteine → N-((R)-4-Phosphopantothenoyl)-L-cysteine + CDP + H+ + Phosphate  (cytosol)
   Genes: PA14_70240

439. SUF Cysteine desulfuration (SCYSDS), EC 2.8.1.7, 4.4.1.-, 4.4.1.16
   SufSE sulfur acceptor complex + L-Cysteine → SufSE with bound sulfur + L-Alanine  (cytosol)
   Genes: PA14_16930 and PA14_16920

440. Trans-2-decenoyl-ACP isomerase (T2DECAI), EC 4.2.1.59, 5.3.3.14
   Trans-Dec-2-enoyl-[acyl-carrier protein] ⇌ Cis-dec-3-enoyl-[acyl-carrier protein] (n-C10:1)  (cytosol)
   Genes: PA14_43680

441. 3-oxoacyl-[acyl-carrier-protein] synthase (n-C12:1) (3OAS121), EC 2.3.1.41
   Cis-dec-3-enoyl-[acyl-carrier protein] (n-C10:1) + H+ + Malonyl-[acyl-carrier protein] → 3-oxo-cis-dodec-5-enoyl-[acyl-carrier protein] + Acyl carrier protein + CO2  (cytosol)
   Genes: PA14_43690

442. 3-oxoacyl-[acyl-carrier-protein] reductase (n-C12:1) (3OAR121), EC 1.1.1.100
   3-oxo-cis-dodec-5-enoyl-[acyl-carrier protein] + H+ + Nicotinamide adenine dinucleotide phosphate - reduced → (R)-3-hydroxy-cis-dodec-5-enoyl-[acyl-carrier protein] + Nicotinamide adenine dinucleotide phosphate  (cytosol)
   Genes: PA14_25660

443. 3-hydroxyacyl-[acyl-carrier-protein] dehydratase (n-C12:1) (3HAD121), EC 4.2.1.61, 4.2.1.59
   (R)-3-hydroxy-cis-dodec-5-enoyl-[acyl-carrier protein] → H2O + Trans-3-cis-5-dodecenoyl-[acyl-carrier protein]  (cytosol)
   Genes: PA14_17190

444. Enoyl-[acyl-carrier-protein] reductase (NADH) (n-C12:1) (EAR121x), EC 1.3.1.9, 1.3.1.44
   H+ + Nicotinamide adenine dinucleotide - reduced + Trans-3-cis-5-dodecenoyl-[acyl-carrier protein] → Cis-dodec-5-enoyl-[acyl-carrier protein] (n-C12:1) + Nicotinamide adenine dinucleotide  (cytosol)
   Genes: PA14_25900

445. 3-oxoacyl-[acyl-carrier-protein] synthase (n-C14:1) (3OAS141), EC 2.3.1.41
   Cis-dodec-5-enoyl-[acyl-carrier protein] (n-C12:1) + H+ + Malonyl-[acyl-carrier protein] → 3-oxo-cis-myristol-7-eoyl-[acyl-carrier protein] + Acyl carrier protein + CO2  (cytosol)
   Genes: PA14_43690

446. 3-oxoacyl-[acyl-carrier-protein] reductase (n-C14:1) (3OAR141), EC 1.1.1.100
   3-oxo-cis-myristol-7-eoyl-[acyl-carrier protein] + H+ + Nicotinamide adenine dinucleotide phosphate - reduced → (R)-3-hydroxy-cis-myristol-7-eoyl-[acyl-carrier protein] + Nicotinamide adenine dinucleotide phosphate  (cytosol)
   Genes: PA14_25660

447. 3-hydroxyacyl-[acyl-carrier-protein] dehydratase (n-C14:1) (3HAD141), EC 4.2.1.61, 4.2.1.59
   (R)-3-hydroxy-cis-myristol-7-eoyl-[acyl-carrier protein] → H2O + Trans-3-cis-7-myristoleoyl-[acyl-carrier protein]  (cytosol)
   Genes: PA14_17190

448. Enoyl-[acyl-carrier-protein] reductase (NADH) (n-C14:1) (EAR141x), EC 1.3.1.9, 1.3.1.10
   H+ + Nicotinamide adenine dinucleotide - reduced + Trans-3-cis-7-myristoleoyl-[acyl-carrier protein] → Nicotinamide adenine dinucleotide + Cis-tetradec-7-enoyl-[acyl-carrier protein] (n-C14:1)  (cytosol)
   Genes: PA14_41170